STD1 (SGD:S000005573)
GO-CAM causal activity model. Organism: Saccharomyces cerevisiae S288C.

Annotated activities:
- STD1 acts in nicotinic acid riboside biosynthetic process [genetic interaction: PMID 19846558]
- STD1 acts in regulation of transcription by RNA polymerase II [mutant phenotype: PMID 7667094]
- STD1 acts in nicotinamide riboside biosynthetic process [genetic interaction: PMID 19846558]
- STD1 acts in signal transduction [mutant phenotype: PMID 10373505]
- STD1 acts in response to salt stress [mutant phenotype: PMID 9725828]
- STD1 acts in glucose metabolic process [mutant phenotype: PMID 10373505]
- STD1 has protein kinase activator activity [direct assay: PMID 12618390]
Other statements:
- STD1 (located in nucleus) [direct assay: PMID 10373505]
- STD1 (located in plasma membrane) [direct assay: PMID 10373505]